Category: 22q12.1
Organism: Homo sapiens
Source: CancerGeneCensus, chr band

Members (3):
CHEK2, MN1, ZNRF3